Pathway: gluconeogenesis
Organism: Salmonella agona (strain SL483)

Class: Carbohydrate biosynthesis

Member: Fructose-1,6-bisphosphatase class 1, gene fbp (SeAg_B4695), UniProt B5F3E2, EC 3.1.3.11
  beta-D-fructose 1,6-bisphosphate + H2O = beta-D-fructose 6-phosphate + phosphate [RHEA:11064]
  Cofactors: Mg(2+)
  Location: Cytoplasm
  Evidence for the pathway: by sequence model
Member: Phosphoenolpyruvate carboxykinase (ATP), gene pckA (SeAg_B3701), UniProt B5F8L6, EC 4.1.1.49
  oxaloacetate + ATP = phosphoenolpyruvate + ADP + CO2 [RHEA:18617]
  Cofactors: Mn(2+)
  Location: Cytoplasm
  Function: Involved in the gluconeogenesis. Catalyzes the conversion of oxaloacetate (OAA) to phosphoenolpyruvate (PEP) through direct phosphoryl transfer between the nucleoside triphosphate and OAA.
  Evidence for the pathway: by sequence model
Member: Glucose-6-phosphate isomerase, gene pgi (SeAg_B4478), UniProt B5F1P0, EC 5.3.1.9
  alpha-D-glucose 6-phosphate = beta-D-fructose 6-phosphate [RHEA:11816]
  Location: Cytoplasm
  Evidence for the pathway: by sequence model
Member: Triosephosphate isomerase, gene tpiA (SeAg_B4327), UniProt B5F0R2, EC 5.3.1.1
  D-glyceraldehyde 3-phosphate = dihydroxyacetone phosphate [RHEA:18585]
  Location: Cytoplasm
  Function: Involved in the gluconeogenesis. Catalyzes stereospecifically the conversion of dihydroxyacetone phosphate (DHAP) to D-glyceraldehyde-3-phosphate (G3P).
  Evidence for the pathway: by sequence model
